Synthesis and degradation of ketone bodies

6 reactions in ModelSEED biochemistry, ordered through shared intermediates.

1. (R)-3-Hydroxybutanoate:NAD+ oxidoreductase (rxn00992): NAD + (R)-3-Hydroxybutanoate <=> NADH + H+ + Acetoacetate. EC 1.1.1.30; dG'0 1.8 +/- 0.9 kcal/mol (openTECR)
2. succinyl-CoA:acetoacetate CoA-transferase (rxn00290): Succinyl-CoA + Acetoacetate <=> Succinate + Acetoacetyl-CoA. EC 2.8.3.5; dG'0 3.2 +/- 0.5 kcal/mol (openTECR)
3. acetyl-CoA:acetoacetyl-CoA C-acetyltransferase (thioester-hydrolysing, carboxymethyl-forming) (rxn01454): H2O + Acetyl-CoA + Acetoacetyl-CoA => CoA + H+ + HMG-CoA. EC 2.3.3.10, 4.1.3.5; dG'0 -6.2 +/- 0.6 kcal/mol (eQuilibrator)
4. (S)-3-hydroxy-3-methylglutaryl-CoA acetoacetate-lyase (acetyl-CoA-forming) (rxn00991): HMG-CoA <=> Acetyl-CoA + Acetoacetate. EC 4.1.3.4; dG'0 -2.8 +/- 0.7 kcal/mol (eQuilibrator)
5. Acetyl-CoA:acetyl-CoA C-acetyltransferase (rxn00178): 2 Acetyl-CoA <=> CoA + Acetoacetyl-CoA. EC 2.3.1.9; dG'0 5.7 +/- 0.6 kcal/mol (openTECR)
6. Acetoacetate carboxy-lyase (acetone-forming) (rxn00995): H+ + Acetoacetate => CO2 + Acetone. EC 4.1.1.4; dG'0 -7.8 +/- 1.1 kcal/mol (Group contribution)